EC 2.3.1.87: aralkylamine N-acetyltransferase (BRENDA) (part 2 of 4)
Reaction: acetyl-CoA + a 2-arylethylamine = CoA + an N-acetyl-2-arylethylamine

Ferry, G.; Ubeaud, C.; Dauly, C.; Mozo, J.; Guillard, S.; Berger, S.; Jimenez, S.; Scoul, C.; Leclerc, G.; Yous, S.; Delagrange, P.; Boutin, J.A. Purification of the recombinant human serotonin N-acetyltransferase (EC 2.3.1.87): further characterization of and comparison with AANAT from other species (2004), Protein Expr. Purif., 38, 84-98.
Organisms: Homo sapiens, Ovis aries, Rattus norvegicus
Substrates and products: acetyl-CoA + 2-fluorophenylethylamine -> CoA + N-acetyl-2-fluorophenylethylamine (52% of the activity with 2-phenylethylamine) [Ovis aries]; acetyl-CoA + 2-methoxyphenylethylamine -> CoA + N-acetyl-2-methoxyphenylethylamine (52% of the activity with 2-phenylethylamine) [Homo sapiens]; acetyl-CoA + 2-methoxyphenylethylamine -> CoA + N-acetyl-2-methoxyphenylethylamine (97% of the activity with 2-phenylethylamine) [Ovis aries]; acetyl-CoA + 2-phenylethylamine -> CoA + N-acetyl-2-phenylethylamine [Ovis aries, Rattus norvegicus, Homo sapiens]; acetyl-CoA + 3-hydroxy-4-methoxyphenethylamine -> CoA + ? (1% of the activity with 2-phenylethylamine) [Homo sapiens]; acetyl-CoA + 3-hydroxy-4-methoxyphenethylamine -> CoA + N-acetyl-3-hydroxy-4-methoxyphenethylamine (7.2% of the activity with 2-phenylethylamine) [Ovis aries]; acetyl-CoA + 3-hydroxyphenethylamine -> CoA + ? (24% of the activity with 2-phenylethylamine) [Homo sapiens]; acetyl-CoA + 3-hydroxyphenethylamine -> CoA + N-acetyl-3-hydroxyphenethylamine (36% of the activity with 2-phenylethylamine) [Ovis aries]; acetyl-CoA + 3-methoxy-2-phenylethylamine -> CoA + ? (23% of the activity with 2-phenylethylamine) [Homo sapiens]; acetyl-CoA + 3-methoxy-2-phenylethylamine -> CoA + N-acetyl-3-methoxy-2-phenylethylamine (55% of the activity with 2-phenylethylamine) [Ovis aries]; acetyl-CoA + 3-methoxytyramine -> CoA + ? (17% of the activity with 2-phenylethylamine) [Homo sapiens]; acetyl-CoA + 3-methoxytyramine -> CoA + N-acetyl-3-methoxytyramine (73% of the activity with 2-phenylethylamine) [Ovis aries]; acetyl-CoA + 4-(2-aminoethyl)-benzenesulfonamide -> CoA + ? (1% of the activity with 2-phenylethylamine) [Ovis aries]; acetyl-CoA + 4-(2-aminoethyl)-benzenesulfonyl fluoride -> CoA + ? (7.4% of the activity with 2-phenylethylamine) [Ovis aries]; acetyl-CoA + 4-(2-aminoethyl)-benzenesulfonyl fluoride -> CoA + ? (8% of the activity with 2-phenylethylamine) [Homo sapiens]; acetyl-CoA + 4-methoxyphenylethylamine -> CoA + N-acetyl-4-methoxyphenylethylamine (10% of the activity with 2-phenylethylamine) [Ovis aries]; acetyl-CoA + 4-methoxyphenylethylamine -> CoA + N-acetyl-4-methoxyphenylethylamine (11% of the activity with 2-phenylethylamine) [Homo sapiens]; acetyl-CoA + 5-hydroxydopamine -> CoA + N-acetyl-5-hydroxydopamine (4.4% of the activity with 2-phenylethylamine) [Ovis aries]; acetyl-CoA + 6-hydroxydopamine -> CoA + ? (51% of the activity with 2-phenylethylamine) [Homo sapiens]; acetyl-CoA + 6-hydroxydopamine -> CoA + N-acetyl-6-hydroxydopamine (1.5% of the activity with 2-phenylethylamine) [Ovis aries]; acetyl-CoA + serotonin -> CoA + N-acetylserotonin [Ovis aries, Rattus norvegicus, Homo sapiens]; acetyl-CoA + tyramine -> CoA + N-acetyltyramine (10% of the activity with 2-phenylethylamine) [Ovis aries]; acetyl-CoA + tyramine -> CoA + ? (8% of the activity with 2-phenylethylamine) [Homo sapiens]; no activity with 2-(4-aminophenyl)-ethylamine, 3,4-(dibenzyloxy)phenethylamine or 2-(p-chlorophenoxy)-2-methylpropionic acid [Ovis aries]; no activity with 2-(4-aminophenyl)-ethylamine, 3,4-(dibenzyloxy)phenethylamine, 5-hydroxydopamine, 4-(2-aminoethyl)-benzenesulfonamide or 2-(p-chlorophenoxy)-2-methylpropionic acid [Homo sapiens]
Inhibitors (-): acetyl-CoA-tryptamine (IC50: 0.00041 mM, GST-AANAT fusion protein) [Homo sapiens]; acetyl-CoA-tryptamine (IC50: 0.00062 mM, GST-AANAT fusion protein) [Ovis aries]; acetyl-CoA-tryptamine (IC50: 0.0008 mM, GST-AANAT fusion protein) [Rattus norvegicus]; bromoacetyltryptamine (IC50: 0.00143 mM, GST-AANAT fusion protein) [Homo sapiens]; bromoacetyltryptamine (IC50: 0.00128 mM, GST-AANAT fusion protein) [Ovis aries]; bromoacetyltryptamine (IC50: 0.0051 mM, GST-AANAT fusion protein) [Rattus norvegicus]; S 20251 (IC50: 0.002 mM, GST-AANAT fusion protein) [Homo sapiens]; S 20251 (IC50: 0.0013 mM, GST-AANAT fusion protein) [Ovis aries]; S 20251 (IC50: 0.0024 mM, GST-AANAT fusion protein) [Rattus norvegicus]; S 23823 (IC50: 0.005 mM, GST-AANAT fusion protein) [Homo sapiens]; S 23823 (IC50: 0.031 mM, GST-AANAT fusion protein) [Rattus norvegicus]; S 27244 (IC50: 0.00072 mM, GST-AANAT fusion protein) [Homo sapiens]; S 27244 (IC50: 0.00026 mM, GST-AANAT fusion protein) [Ovis aries]; S 27244 (IC50: 0.00036 mM, GST-AANAT fusion protein) [Rattus norvegicus]; S 27481 (IC50: 0.00018 mM, GST-AANAT fusion protein) [Homo sapiens]; S 27481 (IC50: 0.0004 mM, GST-AANAT fusion protein) [Ovis aries, Rattus norvegicus]; S 28036 (IC50: 0.0056 mM,GST-AANAT fusion protein) [Homo sapiens]; S 28036 (IC50: 0.00073 mM, GST-AANAT fusion protein) [Ovis aries]; S 28036 (IC50: 0.0017 mM, GST-AANAT fusion protein) [Rattus norvegicus]
IC50: 0.00018 mM for S 27481 (IC50: 0.00018 mM, GST-AANAT fusion protein) [Homo sapiens]; 0.00026 mM for S 27244 (IC50: 0.00026 mM, GST-AANAT fusion protein) [Ovis aries]; 0.00036 mM for S 27244 (IC50: 0.00036 mM, GST-AANAT fusion protein) [Rattus norvegicus]; 0.0004 mM for S 27481 (IC50: 0.0004 mM, GST-AANAT fusion protein) [Ovis aries, Rattus norvegicus]; 0.00041 mM for acetyl-CoA-tryptamine (IC50: 0.00041 mM, GST-AANAT fusion protein) [Homo sapiens]; 0.00062 mM for acetyl-CoA-tryptamine (IC50: 0.00062 mM, GST-AANAT fusion protein) [Ovis aries]; 0.00072 mM for S 27244 (IC50: 0.00072 mM, GST-AANAT fusion protein) [Homo sapiens]; 0.00073 mM for S 28036 (IC50: 0.00073 mM, GST-AANAT fusion protein) [Ovis aries]; 0.0008 mM for acetyl-CoA-tryptamine (IC50: 0.0008 mM, GST-AANAT fusion protein) [Rattus norvegicus]; 0.00128 mM for bromoacetyltryptamine (IC50: 0.00128 mM, GST-AANAT fusion protein) [Ovis aries]; 0.0013 mM for S 20251 (IC50: 0.0013 mM, GST-AANAT fusion protein) [Ovis aries]; 0.00143 mM for bromoacetyltryptamine (IC50: 0.00143 mM, GST-AANAT fusion protein) [Homo sapiens]; 0.0017 mM for S 28036 (IC50: 0.0017 mM, GST-AANAT fusion protein) [Rattus norvegicus]; 0.002 mM for S 20251 (IC50: 0.002 mM, GST-AANAT fusion protein) [Homo sapiens]; 0.0024 mM for S 20251 (IC50: 0.0024 mM, GST-AANAT fusion protein) [Rattus norvegicus]; 0.005 mM for S 23823 (IC50: 0.005 mM, GST-AANAT fusion protein) [Homo sapiens]; 0.0051 mM for bromoacetyltryptamine (IC50: 0.0051 mM, GST-AANAT fusion protein) [Rattus norvegicus]; 0.0056 mM for S 28036 (IC50: 0.0056 mM,GST-AANAT fusion protein) [Homo sapiens]; 0.031 mM for S 23823 (IC50: 0.031 mM, GST-AANAT fusion protein) [Rattus norvegicus]
KM: 0.17 mM for 2-Phenylethylamine (pH 6.8, 37°C) [Homo sapiens]; 0.265 mM for acetyl-CoA (pH 6.8, 37°C) [Ovis aries]; 0.34 mM for 2-(2,3-dichlorophenyl)-ethylamine (pH 6.8, 37°C) [Homo sapiens]; 0.47 mM for 2,5-dimethoxyphenylethylamine (pH 6.8, 37°C) [Ovis aries]; 0.49 mM for 2-methoxyphenylethylamine (pH 6.8, 37°C) [Ovis aries]; 0.53 mM for acetyl-CoA (pH 6.8, 37°C) [Homo sapiens]; 0.62 mM for 2-(3-chlorophenyl)-ethylamine (pH 6.8, 37°C) [Homo sapiens]; 0.64 mM for serotonin (pH 6.8, 37°C) [Ovis aries]; 0.65 mM for acetyl-CoA (pH 6.8, 37°C) [Rattus norvegicus]; 0.75 mM for 2-(4-bromophenyl)-ethylamine (pH 6.8, 37°C) [Homo sapiens]; 0.9 mM for 2-(2-chlorophenyl)-ethylamine (pH 6.8, 37°C) [Ovis aries]; 0.98 mM for 2-(p-fluorophenyl)-ethylamine (pH 6.8, 37°C) [Homo sapiens]; 1.1 mM for 2-(3-fluorophenyl)-ethylamine (pH 6.8, 37°C) [Homo sapiens]; 1.17 mM for 2-(p-tolyl)-ethylamine (pH 6.8, 37°C) [Homo sapiens]; 1.28 mM for 2-(4-fluorophenyl)-ethylamine (pH 6.8, 37°C) [Ovis aries]; 1.3 mM for 2-methoxyphenylethylamine (pH 6.8, 37°C) [Homo sapiens]; 1.31 mM for 2-(3-chlorophenyl)-ethylamine (pH 6.8, 37°C) [Ovis aries]; 1.35 mM for serotonin (pH 6.8, 37°C) [Homo sapiens]; 1.37 mM for 2-fluorophenylethylamine (pH 6.8, 37°C) [Ovis aries, Homo sapiens]; 1.405 mM for 2-(p-nitrophenyl)-ethylamine (pH 6.8, 37°C) [Ovis aries]; 1.55 mM for 2-(4-bromophenyl)-ethylamine (pH 6.8, 37°C) [Ovis aries]; 1.58 mM for 2-(p-tolyl)-ethylamine (pH 6.8, 37°C) [Ovis aries]; 1.65 mM for 2-(3-fluorophenyl)-ethylamine (pH 6.8, 37°C) [Ovis aries]; 1.7 mM for serotonin (pH 6.8, 37°C) [Rattus norvegicus]; 1.76 mM for 2-(3,4-dihydroxyphenyl)-ethylamine (pH 6.8, 37°C) [Ovis aries]; 1.8 mM for 2-Phenylethylamine (pH 6.8, 37°C) [Ovis aries]; 1.815 mM for 3-methoxytyramine (pH 6.8, 37°C) [Ovis aries]; 1.9 mM for 6-Hydroxydopamine (pH 6.8, 37°C) [Homo sapiens]; 1.91 mM for 2-(p-fluorophenyl)-ethylamine (pH 6.8, 37°C) [Ovis aries]; 2.07 mM for 3-methoxy-2-phenylethylamine (pH 6.8, 37°C) [Ovis aries]; 2.2 mM for 2-(4-fluorophenyl)-ethylamine (pH 6.8, 37°C) [Homo sapiens]; 2.33 mM for 2-(4-chlorophenyl)ethylamine (pH 6.8, 37°C) [Ovis aries]; 2.74 mM for 2-(2-chlorophenyl)-ethylamine (pH 6.8, 37°C) [Homo sapiens]; 3.46 mM for 2-(2,3-dichlorophenyl)-ethylamine (pH 6.8, 37°C) [Ovis aries]; 9.5 mM for 2-Phenylethylamine (pH 6.8, 37°C) [Rattus norvegicus]
Specific activity: 7.17 µmol/min/mg [Ovis aries]; 10.57 µmol/min/mg [Rattus norvegicus]
Cloning: baculovirus infection of Tn5 insect cells [Homo sapiens]
Purification: denaturation/renaturation process in which the enzyme is immobilized on an affinity chromatography column [Homo sapiens]
Names used: hAANAT [Homo sapiens]; oAANAT [Ovis aries, Rattus norvegicus]

Bembenek, J.; Sakamoto, K.; Takeda, M. Molecular cloning of a cDNA encoding arylalkylamine N-acetyltransferase from the testicular system of Periplaneta americana: primary protein structure and expression analysis (2005), Arch. Insect Biochem. Physiol., 59, 219-229.
Organisms: Periplaneta americana
Protein: PaNAT1 (Q76EI8)
Subunits: x * 28500, calculated from sequence
Molecular weight: 28500 Da (x * 28500, calculated from sequence)

Zilberman-Peled, B.; Ron, B.; Gross, A.; Finberg, J.P.; Gothilf, Y. A possible new role for fish retinal serotonin-N-acetyltransferase-1 (AANAT1): Dopamine metabolism (2006), Brain Res., 1073-1074, 220-228.
Organisms: Danio rerio, Sparus aurata
Protein: aanat1 (Q6V7J8) [Danio rerio]; AANAT1 (Q68SL7) [Sparus aurata]
Substrates and products: acetyl-CoA + dopamine -> CoA + N-acetyldopamine [Sparus aurata, Danio rerio]; acetyl-CoA + tryptamine -> CoA + N-acetyltryptamine [Sparus aurata, Danio rerio]
KM: 0.12 mM for tryptamine [Danio rerio]; 0.14 mM for tryptamine [Sparus aurata]; 0.33 mM for dopamine [Sparus aurata]; 0.48 mM for dopamine [Danio rerio]
Source tissue: retina [Danio rerio]; retina (photoreceptor layer, inner nuclear layer. Low activity during the night and high activity during the day. Activity starts to increase during the second part of the night and reaches its maximal levels at dawn) [Sparus aurata]
Cloning: expression in Escherichia coli [Sparus aurata, Danio rerio]
Names used: AANAT1 [Sparus aurata, Danio rerio]; arylalkylamine N-acetyltransferase 1 [Sparus aurata, Danio rerio]

Tosini, G.; Chaurasia, S.S.; Michael Iuvone, P. Regulation of arylalkylamine N-acetyltransferase (AANAT) in the retina (2006), Chronobiol. Int., 23, 381-391.
Organisms: Gallus gallus, Macaca mulatta, Rattus norvegicus, Rattus norvegicus Fischer
Protein: AANAT (P79774) [Gallus gallus]; AANAT (O97756) [Macaca mulatta]; Aanat (Q64666) (Fischer) [Rattus norvegicus, Rattus norvegicus Fischer]
Source tissue: retina [Rattus norvegicus, Gallus gallus, Macaca mulatta]

Tsugehara, T.; Iwai, S.; Fujiwara, Y.; Mita, K.; Takeda, M. Cloning and characterization of insect arylalkylamine N-acetyltransferase from Bombyx mori (2007), Comp. Biochem. Physiol. B Biochem. Mol. Biol., 147, 358-366.
Organisms: Bombyx mori
Protein: AANAT (A0EM56)
Substrates and products: acetyl-CoA + dopamine -> CoA + N-acetyldopamine; acetyl-CoA + norepinephrine -> CoA + N-acetylnorepinephrine; acetyl-CoA + octopamine -> CoA + N-acetyloctopamine; acetyl-CoA + serotonin -> CoA + N-acetylserotonin; acetyl-CoA + tryptamine -> CoA + N-acetyltryptamine; acetyl-CoA + tyramine -> CoA + N-acetyltyramine
Inhibitors (-): tryptamine (above 0.01 mM)
KM: 0.00031 mM for acetyl-CoA; 0.0017 mM for tryptamine
Post-translational modification: phosphoprotein
pH optimum: 7.5
pH range: 7-8 (pH 7.0: abut 40% of maximal activity, pH 8.0: about 50% of maximal activity)
Names used: AANAT

Ho, A.K.; Terriff, D.L.; Price, D.M.; Wloka, M.T.; Chik, C.L. The role of inducible repressor proteins in the adrenergic induction of arylalkylamine-N-acetyltransferase and mitogen-activated protein kinase phosphatase-1 in rat pinealocytes (2007), Endocrinology, 148, 743-751.
Organisms: Rattus norvegicus
Protein: Aanat (Q64666)
Natural substrates and products: overexpression of inducible cAMP early repressor can suppress the norepinephrine induction of aa-nat
Source tissue: pinealocyte (treatment of pinealocytes with norepinephrine causes an increase in the mRNA and protein levels of MKP-1 and AA-NAT, as well as in the AA-NAT activity)
Names used: AA-NAT

Fernandez-Duran, B.; Ruibal, C.; Polakof, S.; Ceinos, R.M.; Soengas, J.L.; Miguez, J.M. Evidence for arylalkylamine N-acetyltransferase (AANAT2) expression in rainbow trout peripheral tissues with emphasis in the gastrointestinal tract (2006), Gen. Comp. Endocrinol., 152, 289-294.
Organisms: Oncorhynchus mykiss
Protein: AANAT-2 (Q9PT39)
Natural substrates and products: the enzyme catalyzes the limiting step for melatonin synthesis
Source tissue: Brockmann body; esophagus (AANAT2 is expressed only in the muscular layer); foregut (AANAT2 is expressed only in the muscular layer); gall bladder; gastrointestinal tract (esophagus, stomach, pyloric ceca, foregut, midgut, hindgut. AANAT2 is expressed only in the muscular layer of all segments. No significant differences are obtained among the different segments evaluated); gill; hindgut (AANAT2 is expressed only in the muscular layer); kidney; liver; midgut (AANAT2 is expressed only in the muscular layer); muscle; pyloric cecum (AANAT2 is expressed only in the muscular layer); skin; spleen; stomach (AANAT2 is expressed only in the muscular layer)
Names used: AANAT2

Zheng, W.; Schwarzer, D.; Lebeau, A.; Weller, J.L.; Klein, D.C.; Cole, P.A. Cellular stability of serotonin N-acetyltransferase conferred by phosphonodifluoromethylene alanine (Pfa) substitution for Ser-205 (2005), J. Biol. Chem., 280, 10462-10467.
Organisms: Ovis aries
Protein: AANAT (Q29495)
Substrates and products: acetyl-CoA + tryptamine -> CoA + N-acetyltryptamine
Variants: phosphonodifluoromethylene alanine at Ser-205 is synthesized and fused to bacterially expressed AANAT30199 using expressed protein ligation. The resulting semisynthetic protein has enhanced affinity for the expressed 14-3-3 protein and exhibits greater cellular stability in microinjection experiments, as compared with the unmodified AANAT

Han, S.; Kim, T.D.; Ha, D.C.; Kim, K.T. Rhythmic expression of adenylyl cyclase VI contributes to the differential regulation of serotonin N-acetyltransferase by bradykinin in rat pineal glands (2005), J. Biol. Chem., 280, 38228-38234.
Organisms: Rattus norvegicus
Protein: Aanat (Q64666)
Source tissue: pineal gland (rhythmic expression of adenylyl cyclase VI contributes to the differential regulation of serotonin N-acetyltransferase by bradykinin in rat pineal glands)

Koch, M.; Dehghani, F.; Habazettl, I.; Schomerus, C.; Korf, H.W. Cannabinoids attenuate norepinephrine-induced melatonin biosynthesis in the rat pineal gland by reducing arylalkylamine N-acetyltransferase activity without involvement of cannabinoid receptors (2006), J. Neurochem., 98, 267-278.
Organisms: Rattus norvegicus
Protein: Aanat (Q64666)
Inhibitors (-): 9-carboxy-11-nor-delta-9-tetrahydrocannabinol (significantly reduces norepinephrine-induced arylalkylamine N-acetyltransferase activity); cannabidiol (significantly reduces norepinephrine-induced arylalkylamine N-acetyltransferase activity); cannabinoid (cannabinoids inhibit AANAT activity and attenuate melatonin biosynthesis through intracellular actions without involvement of classical cannabinoid receptor-dependent signaling cascades); cannabinol (significantly reduces norepinephrine-induced arylalkylamine N-acetyltransferase activity)
Source tissue: pineal gland

Pozdeyev, N.; Taylor, C.; Haque, R.; Chaurasia, S.S.; Visser, A.; Thazyeen, A.; Du, Y.; Fu, H.; Weller, J.; Klein, D.C.; Iuvone, P.M. Photic regulation of arylalkylamine N-acetyltransferase binding to 14-3-3 proteins in retinal photoreceptor cells (2006), J. Neurosci., 26, 9153-9161.
Organisms: Gallus gallus
Substrates and products: acetyl-CoA + tryptamine -> CoA + N-acetyltryptamine
KM: exposing chickens to light in the middle of the night increased the apparent Km of AANAT for tryptamine by about 10fold. The Km began to increase within 5 min of exposure to light and reached a maximum at about 30 min
Source tissue: retina (photic regulation of arylalkylamine N-acetyltransferase binding to 14-3-3 proteins in retinal photoreceptor cells)
Post-translational modification: phosphoprotein (AANAT in dark-adapted retina is bound to 14-3-3 protein. This interaction is regulated by light and phosphorylation. Phosphorylation of AANAT in darkness promotes the association with 14-3-3, which decreases the Km of the enzyme for substrate and protects the enzyme from dephosphorylation and degradation. Light exposure results in dephosphorylation of AANAT and dissociation from the complex with 14-3-3 proteins, thereby increasing the Km of the enzyme. Dissociation of the complex leads to subsequent proteasomal proteolysis of AANAT)
Molecular weight: 80000-100000 Da (gel filtration)

Huang, Z.; Deng, J.; Borjigin, J. A novel H28Y mutation in LEC rats leads to decreased NAT protein stability in vivo and in vitro (2005), J. Pineal Res., 39, 84-90.
Organisms: Rattus norvegicus
Protein: Aanat (Q64666) (Long Evans cinnamon)
Substrates and products: acetyl-CoA + tryptamine -> CoA + N-acetyltryptamine
Variants: H28Y (H28Y mutation in NAT is the cause of reduced NAT levels in vivo)
Cloning: expression in HEK293 cells and in Escherichia coli
Names used: NAT

Coon, S.L.; Klein, D.C. Evolution of arylalkylamine N-acetyltransferase: emergence and divergence (2006), Mol. Cell. Endocrinol., 252, 2-10.
Organisms: Pelophylax perezi
Source tissue: diencephalon; intestine; pineal organ (photoreceptor cells, ependymal cells of the 3rd ventricle and discrete cells of the suprachiasmatic area. Expression of AANAT2 and absence of AANAT2); retina (photoreceptor cells, ependymal cells of the 3rd ventricle and discrete cells of the suprachiasmatic area. Expression of AANAT2 and absence of AANAT2); testis
Names used: AANAT1

Rosiak, J.; Zawilska, J.B. Near-ultraviolet light perceived by the retina generates the signal suppressing melatonin synthesis in the chick pineal gland-an involvement of NMDA glutamate receptors (2005), Neurosci. Lett., 379, 214-217.
Organisms: Gallus gallus
Protein: AANAT (P79774)
Source tissue: pineal gland (exposure of dark-adapted animals to near ultraviolet light significantly decreases melatonin content and the activity of serotonin N-acetyltransferase)
Names used: AA-NAT; serotonin acetylase

Iuvone, P.M.; Tosini, G.; Pozdeyev, N.; Haque, R.; Klein, D.C.; Chaurasia, S.S. Circadian clocks, clock networks, arylalkylamine N-acetyltransferase, and melatonin in the retina (2005), Prog. Retin. Eye Res., 24, 433-456.
Organisms: Gallus gallus, Rattus norvegicus, Xenopus laevis
Natural substrates and products: AANAT is a key regulatory enzyme in the melatonin biosynthetic pathway [Xenopus laevis]
Source tissue: retina [Rattus norvegicus]; retina (AANAT activity is low during the daytime, increases rapidly early in the night and beginsto decline in anticipation of dawn) [Gallus gallus]; retina (activity is elevated at night and rapidly inhibited by light) [Xenopus laevis]
Names used: AANAT [Gallus gallus, Rattus norvegicus, Xenopus laevis]

Tsugehara, T.; Iwai, S.; Fujiwara, Y.; Mita, K.; Takeda, M. Cloning and characterization of insect arylalkylamine N-acetyltransferase from Bombyx mori (2007), Comp. Biochem. Physiol. B, 147B, 358-366.
Organisms: Bombyx mori
Substrates and products: acetyl-CoA + dopamine -> CoA + N-acetyldopamine; acetyl-CoA + norepinephrine -> CoA + N-acetylnorepinephrine; acetyl-CoA + octopamine -> CoA + N-acetyloctopamine; acetyl-CoA + serotonin -> CoA + N-acetylserotonin; acetyl-CoA + tryptamine -> CoA + N-acetyltryptamine; acetyl-CoA + tyramine -> CoA + N-acetyltyramine
Inhibitors (-): tryptamine (0.01 mM)
KM: 0.00031 mM for acetyl-CoA
Source tissue: egg (non-diapause eggs and diapause eggs); flight muscle; head (of 3rd instar larvae, adult heads); ovary; testis
Subunits: x * 37000, SDS-PAGE
Molecular weight: 37000 Da (x * 37000, SDS-PAGE)
pH optimum: 7.5
pH range: 6.5-8 (pH 6.5: about 30% of maximal activity, pH 8.0: about 50% of maximal activity)
Cloning: recombinant Bm-iAANAT protein is expressed in Sf9 cells by a baculovirus expression system
Names used: AANAT

Falcon, J.; Besseau, L.; Fuentes, M.; Sauzet, S.; Magnanou, E.; Boeuf, G. Structural and functional evolution of the pineal melatonin system in vertebrates (2009), Ann. N. Y. Acad. Sci., 1163, 101-111.
Organisms: vertebrata
Natural substrates and products: acetyl-CoA + serotonin -> CoA + N-acetylserotonin
Function: metabolism (the enzyme catalyzes the rate-limiting step in melatonin synthesis, melatonin biosynthesis pathway overview); physiological function (the enzyme catalyzes the rate-limiting step in melatonin synthesis, melatonin is a hormone acting as a synchronizer for the circadian system, overview. Evolution of the pineal gland and the circadian system involving melatonin, overview)
Source tissue: brain; eye; pineal gland (photoreceptor cells, enzyme activity is regulated by circadian system, the photoperiodic control is direct in fish and frogs and indirect in mammals. Structural and functional evolution of the melatonin-producing units in vertebrates, overview); retina
Temperature optimum: pineal AANAT responds to temperature in a species-specific manner
Names used: AANAT; evolution of AANAT subtypes in vertebrates, overview

Szewczuk, L.M.; Tarrant, M.K.; Sample, V.; Drury, W.J.; Zhang, J.; Cole, P.A. Analysis of serotonin N-acetyltransferase regulation in vitro and in live cells using protein semisynthesis (2008), Biochemistry, 47, 10407-10419.
Organisms: Homo sapiens
Natural substrates and products: enzyme light and diurnal regulation involves phosphorylation on key AANAT Ser and Thr residues, which results in 14-3-3 protein recruitment and changes in catalytic activity and protein stability
Substrates and products: acetyl-CoA + serotonin -> CoA + N-acetylserotonin
Activators (+): 14-3-3 protein (14-3-3zeta, interaction with the phosphorylated enzyme activates activity, binding analysis, overview); the enzyme is activated by Ser and Thr phosphorylations, e.g. AANAT Thr31 phosphorylation on its own can enhance catalytic efficiency up to 7fold
KM: kinetics of recombinant partially phosphorylated wild-type and mutant enzymes, overview; 0.06 mM for serotonin (wild-type enzyme); 0.096 mM for serotonin (wild-type enzyme with 14-3-3 protein); 0.106 mM for serotonin (wild-type enzyme with protein kinase A)
kcat: 17.3 s-1 for serotonin (wild-type enzyme); 20.3 s-1 for serotonin (wild-type enzyme with 14-3-3 protein); 25.9 s-1 for serotonin (wild-type enzyme with protein kinase A)
kcat/KM: 210 mM-1 s-1 for serotonin (wild-type enzyme with 14-3-3 protein); 240 mM-1 s-1 for serotonin (wild-type enzyme with protein kinase A); 290 mM-1 s-1 for serotonin (wild-type enzyme)
Function: physiological function (AANAT is a key circadian rhythm enzyme that drives the nocturnal production of melatonin in the pineal)
Source tissue: pineal gland
Post-translational modification: phosphoprotein (phosphorylation on key AANAT Ser and Thr residues by protein kinase A results in 14-3-3 protein recruitment and changes in catalytic activity and protein stability. AANAT Thr31 phosphorylation on its own can enhance catalytic efficiency up to 7fold, but the catalytic profile is largely abolished by double phosphorylation at Thr31 and Ser205. Influence of phosphorylations on enzyme activity, overview)
Variants: construction of truncation mutants AANAT 1-197(DELTAC8) and GST-AANAT 34-197 (DELTAN33, DELTAC8). Production of partially and differentially phosphorylated enzymes by semiprotein synthesis, overview
Cloning: expression of truncation mutants in Escherichia coli strain BL21(DE3)
Names used: AANAT; arylalkylamine N-acetyltransferase; serotonin N-acetyltransferase

Ceinos, R.M.; Polakof, S.; Illamola, A.R.; Soengas, J.L.; Miguez, J.M. Food deprivation and refeeding effects on pineal indoles metabolism and melatonin synthesis in the rainbow trout Oncorhynchus mykiss (2008), Gen. Comp. Endocrinol., 156, 410-417.
Organisms: Oncorhynchus mykiss
Natural substrates and products: acetyl-CoA + serotonin -> CoA + N-acetylserotonin (the enzyme catalyzes the first step in melatonin biosynthesis)
Substrates and products: acetyl-CoA + serotonin -> CoA + N-acetylserotonin
Cofactors: acetyl-CoA
Function: metabolism (the enzyme catalyzes the first step in melatonin biosynthesis, melatonin biosynthesis follows a 24 h day and night rhythm, which is different in fasted, fed, and refed fish, overview)
Source tissue: pineal gland (the enzyme catalyzes the first step in melatonin biosynthesis, melatonin biosynthesis follows a day and night rhythm, which is different in fasted, fed, and refed fish, overview)
Names used: AANAT; arylalkylamine N-acetyltransferase

Isorna, E.; El Mrabet, A.; Confente, F.; Falcon, J.; Munoz-Cueto, J.A. Cloning and expression of arylalkylamine N-acetyltranferase-2 during early development and metamorphosis in the sole Solea senegalensis (2009), Gen. Comp. Endocrinol., 161, 97-102.
Organisms: Solea senegalensis
Natural substrates and products: acetyl-CoA + serotonin -> CoA + N-acetylserotonin (first step in melatonin biosynthesis)
Substrates and products: acetyl-CoA + serotonin -> CoA + N-acetylserotonin
Function: metabolism (the enzyme catalyzes the first step in melatonin biosynthesis, melatonin biosynthesis follows a 24 h day and night rhythm, which is different in fasted, fed, and refed fish, overview); physiological function (Aanat2 is the main enzyme responsible of the plasma nocturnal melatonin increase in the fish)
Source tissue: larva (isozyme AANAT2 developmental expression pattern, overview); pineal gland (pineal gland-specific isozyme AANAT2 is specifically expressed in pineal opsin-immunoreactive photoreceptor cells, developmental expression pattern, s significant 60fold reduction in Aanat2 expression occurs just before metamorphosis, overview); retina (retina-specific isozyme AANAT1)
Cloning: gene AANAT2, DNA and amino acid sequence determination and analysis, developmental expression analysis by quantitative real time PCR analysis, phylogenetic analysis, overview
Names used: AANAT; arylalkylamine N-acetyltransferase

Pavlicek, J.; Coon, S.L.; Ganguly, S.; Weller, J.L.; Hassan, S.A.; Sackett, D.L.; Klein, D.C. Evidence that proline focuses movement of the floppy loop of arylalkylamine N-acetyltransferase (EC 2.3.1.87) (2008), J. Biol. Chem., 283, 14552-14558.
Organisms: Ovis aries
Protein: AANAT (Q29495)
Natural substrates and products: acetyl-CoA + serotonin -> CoA + N-acetylserotonin (penultimate step in melatonin biosynthesis)
Substrates and products: acetyl-CoA + serotonin -> CoA + N-acetylserotonin (reaction mechanism involving Pro64 that plays a critical role in structure and catalysis); acetyl-CoA + tryptamine -> CoA + N-acetyltryptamine
Inhibitors (-): CoA-S-N-acetyl-7-hydroxynaphthylethylamine (fluorescent variant of CoA-T, a bisubstrate inhibitor, synthesis and enzyme binding structure, molecular modelling, overview); tryptamine-coenzyme A (a bisubstrate inhibitor, enzyme binding structure, molecular modelling, overview)
Ki: 0.00015 mM for tryptamine-CoA; 0.0003 mM for CoA-S-N-acetyl-7-hydroxynaphthylethylamine
KM: kinetics of recombinant wild-type and mutant enzymes, substrate tryptamine, overview; 0.33 mM for tryptamine (pH 6.8, 37°C, recombinant wild-type enzyme); 2.3 mM for tryptamine (pH 6.8, 37°C, recombinant mutant I57A/V59A); 4 mM for tryptamine (above, pH 6.8, 37°C, recombinant mutants P64A, P64G, P64W, and recombinant truncation mutants)
Specific activity: enzyme activities of recombinant wild-type and mutant enzymes, overview
Source tissue: pineal gland
Variants: I57A/V59A (site-directed mutagenesis, the mutant shows reduced enzyme activity and altered inhibitor binding compared to the wild-type enzyme); construction of truncation mutants with reduced enzyme activity; P64A (site-directed mutagenesis, the mutant shows reduced enzyme activity and altered inhibitor binding compared to the wild-type enzyme); P64G (site-directed mutagenesis, the mutant shows reduced enzyme activity and altered inhibitor binding compared to the wild-type enzyme); P64W (site-directed mutagenesis, the mutant shows reduced enzyme activity and altered inhibitor binding compared to the wild-type enzyme)
pH optimum: 6.8 (assay at)
Temperature optimum: 37 °C (assay at)
Cloning: expression of AANAT-(2207) and mutant enzymes in Escherichia coli strain BL21(DE3)
Names used: AANAT; AANAT is a member of the GCN5-related N-acetyltransferase, GNAT, superfamily of acetyltransferases

Suzuki, T.; Takashima, T.; Izawa, N.; Watanabe, M.; Takeda, M. UV radiation elevates arylalkylamine N-acetyltransferase activity and melatonin content in the two-spotted spider mite, Tetranychus urticae (2008), J. Insect Physiol., 54, 1168-1174.
Organisms: Tetranychus urticae
Protein: collected from an apple, Malus pumila, cv. Fuji, orchard at Akita, Japan
Natural substrates and products: acetyl-CoA + serotonin -> CoA + N-acetylserotonin
Cofactors: acetyl-CoA
Activators (+): UV light (NAT activity and melatonin content are suppressed by blue light of 450 nm wavelength, no effects of red light at 650 nm.UV radiation has intensity-dependent dual effects on the NAT activity and melatonin content: it is supressing at low intensity and activating at high intensity irradiation, overview)
Inhibitors (-): UV light (NAT activity and melatonin content are suppressed by blue light of 450 nm wavelength, no effects of red light at 650 nm.UV radiation has intensity-dependent dual effects on the NAT activity and melatonin content: it is supressing at low intensity and activating at high intensity irradiation, overview)
Function: physiological function (the melatonin synthetic enzyme arylalkylamine N-acetyltransferase is a significant element in a possible reactive oxygen species removal system. UV signals initiate melatonin synthesis for reactive oxgene species removal in mites)
Source tissue: offspring populations are maintained on Phaseolus vulgaris leaves
pH optimum: 7.6 (assay at)
Temperature optimum: 37 °C (assay at)
Names used: arylalkylamine N-acetyltransferase; NAT

Okazaki, M.; Higuchi, K.; Hanawa, Y.; Shiraiwa, Y.; Ezura, H. Cloning and characterization of a Chlamydomonas reinhardtii cDNA arylalkylamine N-acetyltransferase and its use in the genetic engineering of melatonin content in the Micro-Tom tomato (2009), J. Pineal Res., 46, 373-382.
Organisms: Chlamydomonas reinhardtii
Protein: cDNA-coded arylalkylamine N-acetyltransferase
Natural substrates and products: acetyl-CoA + serotonin -> CoA + N-acetylserotonin (rate-limiting in melatonin, i.e. N-acetyl-5-methoxytryptamine synthesis)
Substrates and products: acetyl-CoA + serotonin -> CoA + N-acetylserotonin
Function: metabolism (the enzyme catalyzes the rate-limiting step in melatonin synthesis)
Post-translational modification: lacks cAMP-dependent protein kinase phosphorylation sites in the N- and C-terminal regions
Cloning: AANAT, DNA and amino acid sequence determination and analysis, sequence comparison and phylogenetic tree, expression in Micro-Tom, a model cultivar of Solanum lycopersicum, transgenic Micro-Tom exhibits higher melatonin content compared with wild type. Expression of N-terminally GST-tagged AANAT in Escherichia coli strain BL21
Purification: recombinant N-terminally GST-tagged AANAT from Escherichia coli strain BL21 by glutathione affinity chromatography
Names used: AANAT; arylalkylamine N-acetyltransferase